IL9
Source: NetPath, through Pathway Commons. Organism: Homo sapiens.
Genes (13): GRB2, IL2RG, IL9, IL9R, IRS1, IRS2, JAK1, JAK3, KAT5, PIK3R1, STAT1, STAT3, VCP
These relations were computed from reaction records, so a cited paper may support only one of the underlying steps.

Relations between its molecules:
Each of JAK1, JAK3 controls phosphorylation of IRS1 [PMID 7499365, 7544789].
Found in complexes with one another: STAT1, STAT3 [PMID 8662591, 12039028, 14681455, 15561601, 24058793].
GRB2 interacts with IRS1 [PMID 7486683, 7488107, 7629070, 7862167, 8388384, 8491186 and 8 more]; IRS2 [PMID 7559579, 10358772, 11305324, 11384880, 11788580, 16030287 and 3 more].
IL2RG interacts with IL9R [PMID 7718508, 11418623]; IL9 [PMID 7718508]; JAK3 [PMID 7568005, 7721895, 7973657, 7973658, 7973659, 9553136 and 3 more].
IL9 interacts with IL9R [PMID 1376929, 7718508, 9261146, 11588013].
IL9R interacts with JAK1 [PMID 8756628]; KAT5 [PMID 10486269]; VCP [PMID 11086075].
IRS1 interacts with JAK1 [PMID 7499365, 7544789, 9492017, 10358772, 11162588]; PIK3R1 [PMID 1334490, 1381348, 7486683, 7499365, 7659087, 7680095 and 44 more].
IRS2 interacts with PIK3R1 [PMID 1334461, 8910607, 8954948, 9181473, 9233603, 9334184 and 20 more].
KAT5 interacts with STAT3 [PMID 12551922, 17255939].
STAT1 interacts with STAT3 [PMID 8662591, 8710878, 9535918, 9794795, 11064148, 11594781 and 11 more].